octanoylcarnitine
Mus musculus, Comparative Toxicogenomics Database, MeSH C008698

Interactions in context:
- CROT protein results in increased chemical synthesis of octanoylcarnitine (PMID 6838215)
- octanoylcarnitine inhibits the reaction [SLC22A27 protein alternative form results in increased uptake of Carnitine] (PMID 20332632)

Effects on cell and tissue processes:
- [Benzene affects carnitine metabolic process] which results in decreased abundance of octanoylcarnitine, in Serum (PMID 38866309)
- IGF2BP1 protein inhibits the reaction [[Benzene affects carnitine metabolic process] which results in decreased abundance of octanoylcarnitine], in Serum (PMID 38866309)
- [sodium p-perfluorous nonenoxybenzene sulfonate affects carnitine metabolic process] which results in decreased abundance of octanoylcarnitine, in Serum (PMID 35377151)
